SNORD57 (Homo sapiens): relations recorded in Comparative Toxicogenomics Database

SNORD57 is affected by 17beta-estradiol [PMID 31614463]; benzo[a]pyrene [PMID 27901495]; cisplatin [PMID 27392435].